Pathway: glycogen biosynthesis
Organism: Escherichia coli (strain 55989 / EAEC)

Class: Glycan biosynthesis

Member: Glycogen synthase, gene glgA (EC55989_3839), UniProt B7L4W1, EC 2.4.1.21
  [(1->4)-alpha-D-glucosyl](n) + ADP-alpha-D-glucose = [(1->4)-alpha-D-glucosyl](n+1) + ADP + H(+) [RHEA:18189]
  Function: Synthesizes alpha-1,4-glucan chains using ADP-glucose.
  Evidence for the pathway: by sequence model
Member: Glucose-1-phosphate adenylyltransferase, gene glgC (EC55989_3840), UniProt B7L4W0, EC 2.7.7.27
  alpha-D-glucose 1-phosphate + ATP + H(+) = ADP-alpha-D-glucose + diphosphate [RHEA:12120]
  Regulation: Allosterically activated by fructose-1,6-bisphosphate (F16BP) and inhibited by AMP.
  Evidence for the pathway: by sequence model
